N(7)-methylguanine-tRNA biosynthesis in Staphylococcus aureus (strain MSSA476)

Class: tRNA modification

Member: tRNA (guanine-N(7)-)-methyltransferase, gene trmB (SAS1674), UniProt Q6G8H9, EC 2.1.1.33
  guanosine(46) in tRNA + S-adenosyl-L-methionine = N(7)-methylguanosine(46) in tRNA + S-adenosyl-L-homocysteine [RHEA:42708]
  Function: Catalyzes the formation of N(7)-methylguanine at position 46 (m7G46) in tRNA.
  Evidence for the pathway: by sequence model
